sodium arsenite (part 6 of 23)
Mus musculus, Comparative Toxicogenomics Database, MeSH C017947

- [sodium arsenate co-treated with sodium arsenite co-treated with monomethylarsonic acid co-treated with Cacodylic Acid] results in increased expression of COCH mRNA (PMID 34876320)
- [sodium arsenate co-treated with sodium arsenite co-treated with monomethylarsonic acid co-treated with Cacodylic Acid] results in decreased expression of COL11A2 mRNA (PMID 34876320)
- NREP promotes the reaction [sodium arsenite results in increased expression of COL1A1 protein] (PMID 37742376)
- YTHDF1 promotes the reaction [sodium arsenite results in increased expression of COL1A1 protein] (PMID 37742376)
- [sodium arsenite results in increased abundance of arsenite] which results in increased expression of COL1A2 protein (PMID 31513886)
- YTHDF1 promotes the reaction [sodium arsenite results in increased expression of COL1A2 protein] (PMID 37742376)
- [sodium arsenate co-treated with sodium arsenite co-treated with monomethylarsonic acid co-treated with Cacodylic Acid] results in decreased expression of COL7A1 mRNA (PMID 34876320)
- [sodium arsenate co-treated with sodium arsenite co-treated with monomethylarsonic acid co-treated with Cacodylic Acid] results in increased expression of COLQ mRNA (PMID 34876320)
- [sodium arsenate co-treated with sodium arsenite co-treated with monomethylarsonic acid co-treated with Cacodylic Acid] results in increased expression of CORO1A mRNA (PMID 34876320)
- [sodium arsenate co-treated with sodium arsenite co-treated with monomethylarsonic acid co-treated with Cacodylic Acid] results in increased expression of COTL1 mRNA (PMID 34876320)
- [sodium arsenite results in increased abundance of Arsenic] which results in decreased expression of COX8B mRNA (PMID 32045263)
- [CPEB4 gene mutant form co-treated with CPEB2 gene mutant form] affects the susceptibility to sodium arsenite (PMID 25237887)
- [MAPK8 protein mutant form results in decreased phosphorylation of and results in decreased activity of MAPK8 protein] inhibits the reaction [sodium arsenite promotes the reaction [CPEB4 protein binds to SORBS3 protein]] (PMID 25237887)
- pyrazolanthrone inhibits the reaction [sodium arsenite promotes the reaction [CPEB4 protein binds to SORBS3 protein]] (PMID 25237887)
- sodium arsenite promotes the reaction [CPEB4 protein binds to SORBS3 protein] (PMID 25237887)
- [sodium arsenate co-treated with sodium arsenite co-treated with monomethylarsonic acid co-treated with Cacodylic Acid] results in decreased expression of CPSF4L mRNA (PMID 34876320)
- [bisphenol A co-treated with sodium arsenite] results in increased expression of CPT1A mRNA (PMID 30208560)
- Ketoglutaric Acids inhibits the reaction [sodium arsenite results in decreased expression of CPT1A mRNA] (PMID 38359550)
- Ketoglutaric Acids inhibits the reaction [sodium arsenite results in decreased expression of CPT1A protein] (PMID 38359550)
- Ketoglutaric Acids inhibits the reaction [sodium arsenite results in decreased methylation of CPT1A gene] (PMID 38359550)
- [sodium arsenite results in increased abundance of Arsenic] which results in decreased expression of CPT1A mRNA (PMID 32045263)
- [sodium arsenite results in increased abundance of Arsenic] which results in decreased expression of CPT1B protein (PMID 32045263)
- Ketoglutaric Acids inhibits the reaction [sodium arsenite results in decreased expression of CPT1C mRNA] (PMID 38359550)
- Ketoglutaric Acids inhibits the reaction [sodium arsenite results in decreased expression of CPT2 mRNA] (PMID 38359550)
- Ketoglutaric Acids inhibits the reaction [sodium arsenite results in decreased methylation of CPT2 gene] (PMID 38359550)
- [sodium arsenate co-treated with sodium arsenite co-treated with monomethylarsonic acid co-treated with Cacodylic Acid] results in increased expression of CPXM1 mRNA (PMID 34876320)
- [sodium arsenate co-treated with sodium arsenite co-treated with monomethylarsonic acid co-treated with Cacodylic Acid] results in increased expression of CR2 mRNA (PMID 34876320)
- Ketoglutaric Acids inhibits the reaction [sodium arsenite results in decreased expression of CRAT mRNA] (PMID 38359550)
- [DOT1L protein affects the susceptibility to sodium arsenite] which results in decreased expression of CREBBP mRNA (PMID 30130555)
- [sodium arsenate co-treated with sodium arsenite co-treated with monomethylarsonic acid co-treated with Cacodylic Acid] results in increased expression of CRPPA mRNA (PMID 34876320)
- [sodium arsenate co-treated with sodium arsenite co-treated with monomethylarsonic acid co-treated with Cacodylic Acid] results in increased expression of CRTAM mRNA (PMID 34876320)
- [sodium arsenate co-treated with sodium arsenite co-treated with monomethylarsonic acid co-treated with Cacodylic Acid] results in decreased expression of CRY1 mRNA (PMID 34876320)
- Acetylcysteine affects the reaction [[NFE2L2 protein affects the susceptibility to sodium arsenite] affects the reaction [[CSF1R protein co-treated with TNFSF11 protein] affects the expression of CTSK mRNA]] (PMID 30742845)
- Acetylcysteine inhibits the reaction [[sodium arsenite co-treated with CSF1R protein co-treated with TNFSF11 protein] results in increased expression of CTSK mRNA] (PMID 30742845)
- Dimethyl Fumarate inhibits the reaction [[sodium arsenite co-treated with CSF1R protein co-treated with TNFSF11 protein] results in increased expression of CTSK mRNA] (PMID 30742845)
- [NFE2L2 protein affects the susceptibility to sodium arsenite] affects the reaction [[CSF1R protein co-treated with TNFSF11 protein] affects the expression of CTSK mRNA] (PMID 30742845)
- SB 203580 affects the reaction [[NFE2L2 protein affects the susceptibility to sodium arsenite] affects the reaction [[CSF1R protein co-treated with TNFSF11 protein] affects the expression of CTSK mRNA]] (PMID 30742845)
- [SB 203580 co-treated with sodium arsenite co-treated with CSF1R protein co-treated with TNFSF11 protein] results in decreased expression of CTSK mRNA (PMID 30742845)
- SB 203580 inhibits the reaction [[sodium arsenite co-treated with CSF1R protein co-treated with TNFSF11 protein] results in increased expression of CTSK mRNA] (PMID 30742845)
- [sodium arsenite co-treated with CSF1R protein co-treated with TNFSF11 protein] results in increased expression of CTSK mRNA (PMID 30742845)
- [sodium arsenite results in increased abundance of Arsenic] which results in increased expression of CSF1R mRNA (PMID 35777461)
- Taurodeoxycholic Acid inhibits the reaction [sodium arsenite results in increased expression of CSRNP1 mRNA] (PMID 39232337)
- [sodium arsenate co-treated with sodium arsenite co-treated with monomethylarsonic acid co-treated with Cacodylic Acid] results in increased expression of CSRNP2 mRNA (PMID 34876320)
- sodium arsenite inhibits the reaction [CTCF protein binds to H19 gene] (PMID 38368966)
- [sodium arsenite inhibits the reaction [CTCF protein binds to H19 gene]] which results in increased expression of IGF2 mRNA (PMID 38368966)
- [[lead acetate results in increased abundance of Lead] co-treated with [sodium arsenite results in increased abundance of Arsenic]] results in increased expression of CTH mRNA (PMID 38157908)
- [[lead acetate results in increased abundance of Lead] co-treated with [sodium arsenite results in increased abundance of Arsenic]] results in increased expression of CTH protein (PMID 38157908)
- [sodium arsenate co-treated with sodium arsenite co-treated with monomethylarsonic acid co-treated with Cacodylic Acid] results in increased expression of CTNNA3 mRNA (PMID 34876320)
- 2-(4-morpholinyl)-8-phenyl-4H-1-benzopyran-4-one promotes the reaction [sodium arsenite results in decreased expression of CTNNB1 protein] (PMID 23143138)
- CTNNB1 protein inhibits the reaction [sodium arsenite results in decreased phosphorylation of GSK3B protein] (PMID 38325618)
- DKK1 protein inhibits the reaction [sodium arsenite affects the expression of CTNNB1 protein] (PMID 38325618)
- [Folic Acid co-treated with sodium arsenite] results in increased methylation of CTNNB1 mRNA (PMID 22959928)
- HBEGF protein inhibits the reaction [sodium arsenite results in decreased expression of CTNNB1 protein] (PMID 38325618)
- Lithium Chloride inhibits the reaction [sodium arsenite results in decreased expression of CTNNB1 protein] (PMID 38325618)
- WNT3A protein promotes the reaction [sodium arsenite results in increased expression of CTNNB1 protein] (PMID 38325618)
- sodium arsenite inhibits the reaction [[CUL3 protein binds to KEAP1 protein] which binds to and results in increased ubiquitination of NFE2L2 protein] (PMID 16785233)
- [sodium arsenite results in increased abundance of Arsenic] which results in decreased secretion of CX3CL1 protein (PMID 37527016)
- [sodium arsenate co-treated with sodium arsenite co-treated with monomethylarsonic acid co-treated with Cacodylic Acid] results in increased expression of CXCL10 mRNA (PMID 34876320)
- Cyclosporine promotes the reaction [sodium arsenite results in increased expression of CXCL2 mRNA] (PMID 36557995)
- sodium arsenite inhibits the reaction [EZH2 protein binds to CXCL2 5' UTR] (PMID 35364107)
- [sodium arsenate co-treated with sodium arsenite co-treated with monomethylarsonic acid co-treated with Cacodylic Acid] results in increased expression of CXCL9 mRNA (PMID 34876320)
- [sodium arsenite results in increased abundance of Arsenic] which results in decreased expression of CXCR6 mRNA (PMID 32045263)
- [sodium arsenate co-treated with sodium arsenite co-treated with monomethylarsonic acid co-treated with Cacodylic Acid] results in increased expression of CYBB mRNA (PMID 34876320)
- Taurodeoxycholic Acid inhibits the reaction [sodium arsenite results in decreased expression of CYBRD1 mRNA] (PMID 39232337)
- 2-methyl-2H-pyrazole-3-carboxylic acid (2-methyl-4-o-tolylazophenyl)amide inhibits the reaction [sodium arsenite promotes the reaction [deoxynivalenol results in increased expression of CYP1A1 mRNA]] (PMID 35381244)
- 6-formylindolo(3,2-b)carbazole promotes the reaction [sodium arsenite promotes the reaction [deoxynivalenol results in increased expression of CYP1A1 mRNA]] (PMID 35381244)
- Acetylcysteine inhibits the reaction [sodium arsenite results in increased expression of CYP1A1 mRNA] (PMID 16274885)
- Ascorbic Acid inhibits the reaction [sodium arsenite results in increased expression of CYP1A1 mRNA] (PMID 16517059)
- benzyloxycarbonylleucyl-leucyl-leucine aldehyde promotes the reaction [sodium arsenite results in increased expression of CYP1A1 mRNA] (PMID 17606337)
- Buthionine Sulfoximine promotes the reaction [sodium arsenite promotes the reaction [Tetrachlorodibenzodioxin results in increased expression of CYP1A1 mRNA]] (PMID 16274885)
- Buthionine Sulfoximine promotes the reaction [sodium arsenite results in increased expression of CYP1A1 mRNA] (PMID 16274885)
- Cycloheximide promotes the reaction [sodium arsenite results in increased expression of CYP1A1 mRNA] (PMID 17606337)
- Dactinomycin inhibits the reaction [sodium arsenite results in increased expression of CYP1A1 mRNA] (PMID 17606337)
- [sodium arsenate co-treated with sodium arsenite co-treated with monomethylarsonic acid co-treated with Cacodylic Acid] results in decreased expression of CYP1A1 mRNA (PMID 34876320)
- sodium arsenite inhibits the reaction [Tetrachlorodibenzodioxin results in increased activity of CYP1A1 mRNA] (PMID 17606337)
- sodium arsenite inhibits the reaction [Tetrachlorodibenzodioxin results in increased expression of CYP1A1 mRNA] (PMID 22535251, 36893905)
- sodium arsenite inhibits the reaction [Tetrachlorodibenzodioxin results in increased expression of CYP1A1 protein] (PMID 15630080, 22535251)
- sodium arsenite promotes the reaction [deoxynivalenol results in increased expression of CYP1A1 mRNA] (PMID 35381244)
- sodium arsenite promotes the reaction [Tetrachlorodibenzodioxin results in increased expression of CYP1A1 mRNA] (PMID 16274885, 16517059, 22535251)
- sodium arsenite promotes the reaction [Tetrachlorodibenzodioxin results in increased expression of CYP1A1 protein] (PMID 22535251)
- NFE2L2 protein affects the reaction [sodium arsenite results in increased expression of CYP1A2 mRNA] (PMID 33933676)
- sodium arsenite inhibits the reaction [Tetrachlorodibenzodioxin results in increased expression of CYP1A2 mRNA] (PMID 22535251, 36893905)
- SQSTM1 protein affects the reaction [sodium arsenite results in increased expression of CYP1A2 mRNA] (PMID 33933676)
- [Dietary Fats co-treated with sodium arsenite] results in decreased expression of CYP26A1 mRNA (PMID 28283972)
- [Diethylstilbestrol co-treated with sodium arsenite] results in increased expression of CYP2A4 mRNA (PMID 16452187)
- sodium arsenite promotes the reaction [Diethylstilbestrol results in increased expression of CYP2A4 mRNA] (PMID 19665456)
- NFE2L2 protein affects the reaction [sodium arsenite results in increased expression of CYP2A5 mRNA] (PMID 33933676)
- SQSTM1 protein affects the reaction [sodium arsenite results in increased expression of CYP2A5 mRNA] (PMID 33933676)
- salvin inhibits the reaction [sodium arsenite results in decreased expression of CYP2B10 mRNA] (PMID 35202923)
- [sodium arsenite results in increased abundance of Arsenic] which results in decreased expression of CYP2B10 mRNA (PMID 32045263)
- NFE2L2 protein affects the reaction [sodium arsenite results in increased expression of CYP2C37 mRNA] (PMID 33933676)
- SQSTM1 protein affects the reaction [sodium arsenite results in increased expression of CYP2C37 mRNA] (PMID 33933676)
- SQSTM1 protein affects the reaction [sodium arsenite results in increased expression of CYP2C50 mRNA] (PMID 33933676)
- NFE2L2 protein affects the reaction [sodium arsenite results in increased expression of CYP2D9 mRNA] (PMID 33933676)
- [sodium arsenite co-treated with Tetradecanoylphorbol Acetate] results in decreased expression of CYP2F2 mRNA (PMID 16368122)
- NFE2L2 protein affects the reaction [sodium arsenite results in increased expression of CYP3A11 mRNA] (PMID 33933676)
- NFE2L2 protein affects the reaction [sodium arsenite results in increased expression of CYP4A10 mRNA] (PMID 33933676)
- [sodium arsenate co-treated with sodium arsenite co-treated with monomethylarsonic acid co-treated with Cacodylic Acid] results in increased expression of CYP4F18 mRNA (PMID 34876320)
- [sodium arsenite results in increased abundance of Arsenic] which results in decreased expression of CYP51 mRNA (PMID 32045263)
- NR1H3 protein promotes the reaction [sodium arsenite results in decreased expression of CYP7A1 protein] (PMID 37668303)
- salvin inhibits the reaction [sodium arsenite results in decreased expression of CYP7A1 mRNA] (PMID 35202923)
- Taurodeoxycholic Acid inhibits the reaction [sodium arsenite results in increased expression of CYP7A1 mRNA] (PMID 39232337)
- [sodium arsenite co-treated with Tetradecanoylphorbol Acetate] results in decreased expression of CYP7B1 mRNA (PMID 16368122)
- [sodium arsenate co-treated with sodium arsenite co-treated with monomethylarsonic acid co-treated with Cacodylic Acid] results in increased expression of DAB1 mRNA (PMID 34876320)
- Taurodeoxycholic Acid inhibits the reaction [sodium arsenite results in increased expression of DAG1 mRNA] (PMID 39232337)
- [sodium arsenate co-treated with sodium arsenite co-treated with monomethylarsonic acid co-treated with Cacodylic Acid] results in increased expression of DBP mRNA (PMID 34876320)
- [sodium arsenate co-treated with sodium arsenite co-treated with monomethylarsonic acid co-treated with Cacodylic Acid] results in increased expression of DCLK3 mRNA (PMID 34876320)
- [sodium arsenite affects the localization of NR4A2 protein] inhibits the reaction [NR4A2 protein results in increased expression of DDC mRNA] (PMID 23283970)
- EIF2S1 protein mutant form inhibits the reaction [sodium arsenite results in increased expression of DDIT3 protein] (PMID 16330322)
- [sodium arsenate co-treated with sodium arsenite co-treated with monomethylarsonic acid co-treated with Cacodylic Acid] results in increased expression of DEF6 mRNA (PMID 34876320)
- [sodium arsenate co-treated with sodium arsenite co-treated with monomethylarsonic acid co-treated with Cacodylic Acid] results in decreased expression of DEFA21 mRNA (PMID 34876320)
- [sodium arsenate co-treated with sodium arsenite co-treated with monomethylarsonic acid co-treated with Cacodylic Acid] results in decreased expression of DEFA22 mRNA (PMID 34876320)
- [sodium arsenate co-treated with sodium arsenite co-treated with monomethylarsonic acid co-treated with Cacodylic Acid] results in decreased expression of DEFA29 mRNA (PMID 34876320)
- [sodium arsenate co-treated with sodium arsenite co-treated with monomethylarsonic acid co-treated with Cacodylic Acid] results in decreased expression of DEFA34 mRNA (PMID 34876320)
- [sodium arsenate co-treated with sodium arsenite co-treated with monomethylarsonic acid co-treated with Cacodylic Acid] results in decreased expression of DEFA36 mRNA (PMID 34876320)
- [sodium arsenate co-treated with sodium arsenite co-treated with monomethylarsonic acid co-treated with Cacodylic Acid] results in decreased expression of DEFA40 mRNA (PMID 34876320)
- [sodium arsenate co-treated with sodium arsenite co-treated with monomethylarsonic acid co-treated with Cacodylic Acid] results in decreased expression of DEFA41 mRNA (PMID 34876320)
- [sodium arsenate co-treated with sodium arsenite co-treated with monomethylarsonic acid co-treated with Cacodylic Acid] results in decreased expression of DEFA42 mRNA (PMID 34876320)
- [[lead acetate results in increased abundance of Lead] co-treated with [sodium arsenite results in increased abundance of Arsenic]] results in decreased expression of DHCR7 mRNA (PMID 38157908)
- [[lead acetate results in increased abundance of Lead] co-treated with [sodium arsenite results in increased abundance of Arsenic]] results in decreased expression of DHCR7 protein (PMID 38157908)
- [sodium arsenate co-treated with sodium arsenite co-treated with monomethylarsonic acid co-treated with Cacodylic Acid] results in increased expression of DHCR7 mRNA (PMID 34876320)
- [sodium arsenate co-treated with sodium arsenite co-treated with monomethylarsonic acid co-treated with Cacodylic Acid] results in decreased expression of DHRS9 mRNA (PMID 34876320)
- [sodium arsenite results in increased abundance of Arsenic] which results in decreased expression of DHRS9 mRNA (PMID 32045263)
- Glutathione inhibits the reaction [[sodium arsenite results in increased abundance of Arsenic] which results in increased expression of DIABLO mRNA] (PMID 36689145)
- Glutathione inhibits the reaction [[sodium arsenite results in increased abundance of Arsenic] which results in increased expression of DIABLO protein] (PMID 36689145)
- [sodium arsenite results in increased abundance of Arsenic] which results in increased expression of DIABLO mRNA (PMID 36689145)
- [sodium arsenite results in increased abundance of Arsenic] which results in increased expression of DIABLO protein (PMID 36689145)
- [sodium arsenate co-treated with sodium arsenite co-treated with monomethylarsonic acid co-treated with Cacodylic Acid] results in increased expression of DIRAS2 mRNA (PMID 34876320)
- DKK1 protein inhibits the reaction [sodium arsenite affects the phosphorylation of GSK3B protein] (PMID 38325618)
- DKK1 protein inhibits the reaction [sodium arsenite results in decreased expression of HBEGF protein] (PMID 38325618)
- DKK1 protein inhibits the reaction [sodium arsenite results in increased expression of WNT3A protein] (PMID 38325618)
- Minocycline affects the reaction [[sodium arsenite results in increased abundance of Arsenic] which results in decreased expression of DLG4 protein] (PMID 35351628)
- [sodium arsenite results in increased abundance of Arsenic] which results in decreased expression of DLG4 protein (PMID 35351628, 35777461)
- sodium arsenite inhibits the reaction [E2F1 protein binds to DLGAP5 promoter] (PMID 17998272)
- sodium arsenite promotes the reaction [E2F4 protein binds to DLGAP5 promoter] (PMID 17998272)
- [Folic Acid co-treated with sodium arsenite] results in decreased methylation of DLK1 mRNA (PMID 22959928)
- [sodium arsenate co-treated with sodium arsenite co-treated with monomethylarsonic acid co-treated with Cacodylic Acid] results in increased expression of DLX1AS mRNA (PMID 34876320)
- [sodium arsenate co-treated with sodium arsenite co-treated with monomethylarsonic acid co-treated with Cacodylic Acid] results in decreased expression of DNAH10 mRNA (PMID 34876320)
- [sodium arsenate co-treated with sodium arsenite co-treated with monomethylarsonic acid co-treated with Cacodylic Acid] results in decreased expression of DNAI4 mRNA (PMID 34876320)
- [sodium arsenate co-treated with sodium arsenite co-treated with monomethylarsonic acid co-treated with Cacodylic Acid] results in increased expression of DNAJB13 mRNA (PMID 34876320)
- [sodium arsenate co-treated with sodium arsenite co-treated with monomethylarsonic acid co-treated with Cacodylic Acid] results in increased expression of DNAJB3 mRNA (PMID 34876320)
- [sodium arsenate co-treated with sodium arsenite co-treated with monomethylarsonic acid co-treated with Cacodylic Acid] results in decreased expression of DNASE1L2 mRNA (PMID 34876320)
- [sodium arsenate co-treated with sodium arsenite co-treated with monomethylarsonic acid co-treated with Cacodylic Acid] results in increased expression of DNASE1L3 mRNA (PMID 34876320)
- [sodium arsenate co-treated with sodium arsenite co-treated with monomethylarsonic acid co-treated with Cacodylic Acid] results in decreased expression of DNM3OS mRNA (PMID 34876320)
- [Methionine deficiency co-treated with Choline deficiency co-treated with Folic Acid deficiency co-treated with sodium arsenite] results in decreased expression of DNMT1 mRNA (PMID 20978746)
- [sodium arsenite results in increased abundance of Arsenic] which results in decreased expression of DNMT1 protein (PMID 34952004)
- [sodium arsenite co-treated with Folic Acid] results in decreased expression of DNMT3A mRNA (PMID 22959928)
- [sodium arsenite results in increased abundance of Arsenic] which results in decreased expression of DNMT3L mRNA (PMID 32045263)
- [sodium arsenate co-treated with sodium arsenite co-treated with monomethylarsonic acid co-treated with Cacodylic Acid] results in increased expression of DOCK10 mRNA (PMID 34876320)
- [sodium arsenate co-treated with sodium arsenite co-treated with monomethylarsonic acid co-treated with Cacodylic Acid] results in increased expression of DOCK2 mRNA (PMID 34876320)
- [sodium arsenate co-treated with sodium arsenite co-treated with monomethylarsonic acid co-treated with Cacodylic Acid] results in increased expression of DOK3 mRNA (PMID 34876320)
- salvin inhibits the reaction [sodium arsenite results in decreased expression of DOP1B mRNA] (PMID 35202923)
- DOT1L protein affects the reaction [sodium arsenite results in increased expression of NFE2L2 protein] (PMID 30130555)
- [DOT1L protein affects the susceptibility to sodium arsenite] which results in decreased expression of HDAC4 mRNA (PMID 30130555)
- [DOT1L protein affects the susceptibility to sodium arsenite] which results in decreased expression of KDM6A mRNA (PMID 30130555)
- [DOT1L protein affects the susceptibility to sodium arsenite] which results in decreased expression of SIRT1 mRNA (PMID 30130555)
- [[lead acetate results in increased abundance of Lead] co-treated with [sodium arsenite results in increased abundance of Arsenic]] results in increased expression of DRD2 protein (PMID 38157908)
- [sodium arsenite results in increased abundance of Arsenic] which results in increased expression of DRD2 mRNA (PMID 38157908)
- [sodium arsenite results in increased abundance of Arsenic] which results in increased expression of DRD2 protein (PMID 38157908)
- [sodium arsenate co-treated with sodium arsenite co-treated with monomethylarsonic acid co-treated with Cacodylic Acid] results in decreased expression of DRD3 mRNA (PMID 34876320)
- salvianolic acid A inhibits the reaction [[sodium arsenite results in increased abundance of Arsenic] which results in increased expression of DUOX1 protein] (PMID 37879473)
- [sodium arsenite results in increased abundance of Arsenic] which results in increased expression of DUOX1 protein (PMID 37879473)
- [sodium arsenate co-treated with sodium arsenite co-treated with monomethylarsonic acid co-treated with Cacodylic Acid] results in decreased expression of DUOX2 mRNA (PMID 34876320)
- [sodium arsenate co-treated with sodium arsenite co-treated with monomethylarsonic acid co-treated with Cacodylic Acid] results in decreased expression of DUOXA1 mRNA (PMID 34876320)
- [sodium arsenate co-treated with sodium arsenite co-treated with monomethylarsonic acid co-treated with Cacodylic Acid] results in decreased expression of DUOXA2 mRNA (PMID 34876320)
- [sodium arsenate co-treated with sodium arsenite co-treated with monomethylarsonic acid co-treated with Cacodylic Acid] results in decreased expression of DUSP1 mRNA (PMID 34876320)
- [sodium arsenate co-treated with sodium arsenite co-treated with monomethylarsonic acid co-treated with Cacodylic Acid] results in increased expression of DUSP2 mRNA (PMID 34876320)
- [sodium arsenate co-treated with sodium arsenite co-treated with monomethylarsonic acid co-treated with Cacodylic Acid] results in decreased expression of DUSP6 mRNA (PMID 34876320)
- Taurodeoxycholic Acid inhibits the reaction [sodium arsenite results in increased expression of DUSP8 mRNA] (PMID 39232337)
- [Folic Acid co-treated with sodium arsenite] results in decreased methylation of DVL1 mRNA (PMID 22959928)
- [Folic Acid co-treated with sodium arsenite] results in increased methylation of DVL3 mRNA (PMID 22959928)
- sodium arsenite inhibits the reaction [E2F1 protein binds to MELK promoter] (PMID 17998272)
- sodium arsenite inhibits the reaction [PDK4 gene mutant form results in increased expression of E2F1 protein] (PMID 28003426)
- sodium arsenite promotes the reaction [E2F4 protein binds to MELK promoter] (PMID 17998272)
- sodium arsenite promotes the reaction [E2F4 protein binds to RBL2 protein] (PMID 23890198)
- [sodium arsenate co-treated with sodium arsenite co-treated with monomethylarsonic acid co-treated with Cacodylic Acid] results in increased expression of EAF2 mRNA (PMID 34876320)
- [sodium arsenate co-treated with sodium arsenite co-treated with monomethylarsonic acid co-treated with Cacodylic Acid] results in increased expression of EAR2 mRNA (PMID 34876320)
- Ketoglutaric Acids inhibits the reaction [sodium arsenite results in decreased expression of ECHS1 mRNA] (PMID 38359550)
- Ketoglutaric Acids inhibits the reaction [sodium arsenite results in decreased methylation of ECHS1 gene] (PMID 38359550)
- [sodium arsenate co-treated with sodium arsenite co-treated with monomethylarsonic acid co-treated with Cacodylic Acid] results in increased expression of EDN1 mRNA (PMID 34876320)
- [sodium arsenate co-treated with sodium arsenite co-treated with monomethylarsonic acid co-treated with Cacodylic Acid] results in increased expression of EEF2-PS2 mRNA (PMID 34876320)
- [sodium arsenate co-treated with sodium arsenite co-treated with monomethylarsonic acid co-treated with Cacodylic Acid] results in increased expression of EFNA3 mRNA (PMID 34876320)
- HBEGF protein inhibits the reaction [sodium arsenite results in decreased phosphorylation of EGFR protein] (PMID 38325618)
- sodium arsenite promotes the reaction [SRC protein binds to EGFR protein] (PMID 11723127)
- sodium arsenite results in increased phosphorylation of and results in increased activity of EGFR protein (PMID 11723127)
- [lead acetate results in increased abundance of Lead] promotes the reaction [[sodium arsenite results in increased abundance of Arsenic] which results in decreased expression of EGLN1 mRNA] (PMID 38157908)
- [sodium arsenite results in increased abundance of Arsenic] which results in decreased expression of EGLN1 mRNA (PMID 38157908)
- [lead acetate results in increased abundance of Lead] promotes the reaction [[sodium arsenite results in increased abundance of Arsenic] which results in decreased expression of EGLN3 mRNA] (PMID 38157908)
- [sodium arsenite results in increased abundance of Arsenic] which results in decreased expression of EGLN3 mRNA (PMID 38157908)
- EGR1 results in increased susceptibility to sodium arsenite (PMID 21642427)
- ID3 protein inhibits the reaction [sodium arsenite results in increased expression of EGR1 mRNA] (PMID 23523789)
- SB 203580 promotes the reaction [sodium arsenite results in increased expression of EGR1 mRNA] (PMID 9671412)
- sodium arsenite results in increased expression of and results in increased activity of EGR1 protein (PMID 9671412)
- [sodium arsenate co-treated with sodium arsenite co-treated with monomethylarsonic acid co-treated with Cacodylic Acid] results in increased expression of EGR3 mRNA (PMID 34876320)
